Pathway figure: Medical gas plasma-stimulated wound healing: Evidence and mechanisms
Paper: Medical gas plasma-stimulated wound healing: Evidence and mechanisms. Sander Bekeschus, et al. Redox Biol. 2021 Oct;46:102116. PMC8408623, F2
Candidate Homo sapiens genes, from OCR of the figure and alias matching: CUL3, RBX1, KEAP1, NONO, GSR, NQO1
Candidate Mus musculus genes, from OCR of the figure and alias matching: Cul3, Rbx1, Keap1, oh, 106821731, Nono, H20, Gsr, Nqo1

Caption: A plasma jet generating several types of ROS/RNS simultaneously and their emittance to the surrounding. The highest concentration of ROS/RNS is within and close to the plasma plume. Among those species generated are, for instance, nitric oxide (NO), peroxynitrite (ONOO−), atomic oxygen (O), singlet oxygen (O2 (1Δ)), superoxide anion (O2−), hydrogen peroxide (H2O2), ozone, hydroxyl radicals (OH), nitrogen dioxide (NO2), and others. Dimensions are not accurate to scale. Chronic wounds failed to heal. Gas plasma treatment targets chronic wounds and leads to biological consequences during wound healing, including redox signaling, inflammation, tissue regeneration, and protection. In preclinical studies, accelerated healing was associated with improved re-epithelization, angiogenesis, collagen fiber, keratin production, and granulation. Other beneficial effects were observed, including macrophage and neutrophil immigration, chemokine and cytokine release, antioxidant signaling (Nrf2 pathway activation), and proliferative along with wound healing stage-dependent apoptotic (p53 signaling) responses. Created with BioRender.com.
